Automatic matches of the figure's words to Homo sapiens gene names (unchecked): TG, PPARA, FAS

Caption: Liver steatosis observed in offspring of obese father and obese mother is possibly the result of different activated pathways, resulting from a framework of hyperinsulinemia. It is suggested that the paternal obesity intensifies the lipogenesis pathway through increased gene and protein expression of SREBP-1c, which stimulates the synthesis of fatty acids by the FAS enzyme. Maternal obesity led to a less intense lipogenesis and decreased beta-oxidation showed by a lower gene and protein expression of PPAR alpha and CPT-1. Arrow-up (↑) indicates an increase and arrow-down (↓) indicates a decrease in both gene and protein expressions. Abbreviations: sterol regulating element binding protein (SREBP-1c); fatty acid synthase (FAS); peroxisome proliferator activator receptor alpha (PPAR-alpha); carnitine palmitoyltransferase I (CPT-1); free fatty acid (FFA).
Paper: Programming of Obesity and Comorbidities in the Progeny: Lessons from a Model of Diet-Induced Obese Parents. Fernanda Ornellas, et al. PLoS One. 2015;10(4):e0124737. PMC4399989, F8
Pathway figure: Programming of Obesity and Comorbidities in the Progeny: Lessons from a Model of Diet-Induced Obese Parents
